MNXR178549: RXN2GG-5269.c

Reaction: CPD2GG-5266 (MNXM507085) = (S)-2,3-epoxysqualene (MNXM727928)
Not balanced or not checked.
Compounds:
- CPD2GG-5266 (MNXM507085; seedM:cpd28853)
- (S)-2,3-epoxysqualene (MNXM727928; chebi:15441), C30H50O, charge 0, SMILES CC(C)=CCC/C(C)=C/CC/C(C)=C/CC/C=C(\C)CC/C=C(\C)CC[C@@H]1OC1(C)C
EC numbers: 5.4.99.-

The same reaction in each source database:
- ModelSEED rxn28829 (RXN2GG-5269.c): Squalene 2,3-oxide = CPD2GG-5266
